MNXR178145: ENVZ-RXN.c

Reaction: ATP + ENVZ-MONOMER = ADP + PHOSPHO-ENVZ
Not balanced or not checked.
Compounds:
- ATP (MNXM3; chebi:30616), C10H12N5O13P3, charge -4, SMILES NC1=NC=NC2=C1N=CN2[C@@H]1O[C@H](COP(=O)([O-])OP(=O)([O-])OP(=O)([O-])[O-])[C@@H](O)[C@H]1O
- ENVZ-MONOMER (MNXM511774; seedM:cpd29247)
- ADP (MNXM40333; chebi:456216), C10H12N5O10P2, charge -3, SMILES NC1=NC=NC2=C1N=CN2[C@@H]1O[C@H](COP(=O)([O-])OP(=O)([O-])[O-])[C@@H](O)[C@H]1O
- PHOSPHO-ENVZ (MNXM680527; seedM:cpd29503)

The same reaction in each source database:
- ModelSEED rxn27848 (ENVZ-RXN.c): ATP + ENVZ-MONOMER = ADP + PHOSPHO-ENVZ
